GTP-binding protein Di-Ras1 (gene DIRAS1, UniProt O95057, HMDBP08347, locus 19p13.3); also called Distinct subgroup of the Ras family member 1, Ras-related inhibitor of cell growth, Rig, Small GTP-binding tumor suppressor 1

Organism: Homo sapiens
Location: Cell membrane; Lipid-anchor; Cytoplasmic side (Potential)
General function: Involved in GTP binding
Specific function: Displays low GTPase activity and exist predominantly in the GTP-bound form
Domains: Ras (PF00071)

Associated metabolites:
Guanosine triphosphate

Gene Ontology:
Component: intracellular; membrane; cell part
Function: binding; purine nucleotide binding; nucleotide binding; catalytic activity; hydrolase activity; hydrolase activity, acting on acid anhydrides; hydrolase activity, acting on acid anhydrides, in phosphorus-containing anhydrides; pyrophosphatase activity; gtpase activity; nucleoside-triphosphatase activity; guanyl nucleotide binding; gtp binding; guanyl ribonucleotide binding
Process: biological regulation; regulation of biological process; regulation of cellular process; signal transduction; small gtpase mediated signal transduction; intracellular signal transduction

References:
PMID 15489334, PMID 15057824, PMID 12194967, PMID 12107278